The Rectifying Artificial Biomimetic NanoChannel (RAB-NC) Family (TC 1.D.307)
============================================================

Transporter Classification Database family. Class 1: Channels/Pores; subclass 1.D: Non-Ribosomally Synthesized Channels.

The Rectifying Artificial Biomimetic NanoChannel (RAB-NC) Family Transmembrane channels play a vital role in regulating membrane permeation, and have inspired recent development of biomimetic channels. Qian et al. 2024 reported a class of artificial biomimetic nanochannels based on DNAzyme-functionalized glass nanopipettes to realize delicate control of channel permeability, whereby the surface wettability and charge can be tuned by metal ions and DNAzyme-substrates, allowing reversible conversion between different permeability states. They demonstrated that the nanochannels can be reversibly switched between four different permeability states, showing distinct permeability to various functional molecules. By embedding the artificial nanochannels into the plasma membrane of single living cells, we achieve selective transport of dye molecules across the cell membrane. The advanced functions include gene silencing in single cancer cells and selective transport of Ca2+ into single PC-12 cells. This provides a versatile tool for the design of rectifying artificial nanochannels with on-demand functions (Qian et al. 2024).